MNXR144617: cronobetaine outward transport (H+ antiport)

Reaction: PMF (MNXM01) [side 1] + Crotono-betaine (MNXM724515) [side 1] = PMF (MNXM01) [side 2] + Crotono-betaine (MNXM724515) [side 2]
Mass and charge balanced. Transport between compartments.
Compounds:
- PMF (MNXM01; mnx:PMF), H, charge 1, SMILES [H+]
- Crotono-betaine (MNXM724515; chebi:3926), C8H16NO, charge 1, SMILES C/C=C/C(=O)C[N+](C)(C)C

The same reaction in each source database:
- ModelSEED rxn08270 (cronobetaine outward transport (H+ antiport); CTBTt2rpp): H+ [outside] + crotonobetaine [outside] = H+ [inside] + crotonobetaine [inside]
